# Thiamine (vit B1)
KEGG drug group DG00125

## Members
  D08580  Thiamine (INN)
  D02094  Thiamine hydrochloride (USP); Thiamine chloride hydrochloride (JP19)  <JP/US>
  D03277  Thiamine mononitrate (USP); Thiamine nitrate (JP19)
  D08581  Monophosphothiamine (INN)

## Comment
  ATC code: A11DA01
